sorbitol-6-phosphate dehydrogenase (Sorbitol-6-phosphate 2-dehydrogenase, srlD, UniProt P05707)

Organism: Escherichia coli K-12
EC: 1.1.1.140
Copies in the complex: 4

Function
Involved in oxidoreductase activity. D-sorbitol 6-phosphate + NAD(+) = D-fructose 6-phosphate + NADH.

Reactions catalysed
Sorbitol-6-phosphate + NAD <=> Fructose 6-phosphate + NADH + Hydrogen Ion